# C1D (C1D nuclear receptor corepressor)

Organism: Homo sapiens
Source: CollecTRI2
Regulator class: transcription cofactor
Content: signed links from curated resources and from text mining of abstracts (ExTRI2); counts in brackets are statements of an increase or a decrease

Activated targets (3):
- APEX1 (apurinic/apyrimidinic endodeoxyribonuclease 1): ExTRI2; PMID 30165670
- EXOSC10 (exosome component 10): ExTRI2; PMID 17704127
- PRKDC (protein kinase, DNA-activated, catalytic subunit): ExTRI2 (4 up, 0 down); PMID 9679063, 11801738, 10362552

Repressed targets (1):
- DDIT3 (DNA damage inducible transcript 3): ExTRI2; PMID 30165670

Targets with no sign in the literature, given a positive sign by the database's default rules (4):
- HMGB1 (high mobility group box 1): ExTRI2; PMID 26837069
- WDR93 (WD repeat domain 93): ExTRI2; PMID 37621660
- IL2RA (interleukin 2 receptor subunit alpha): ExTRI2; PMID 2836068
- TAF1 (TATA-box binding protein associated factor 1): ExTRI2; PMID 2038334
